MNXR121446: manganese(II):oxygen oxidoreductase

Reaction: 2 MnO2 (MNXM12197) + 4 H(+) (MNXM1) = 2 Mn(2+) (MNXM2255) + O2 (MNXM735438) + 2 H2O (WATER)
Mass and charge balanced.
EC numbers: 1.16.3.3 (manganese oxidase)

The same reaction in each source database:
- KEGG R11880 (manganese(II):oxygen oxidoreductase): 4 Manganese(2+) + 2 Oxygen + 4 H2O <=> 4 Mn(IV)O2 + 8 H+
- MetaCyc RXN-18154: 4 Mn2+ + 2 dioxygen + 4 H2O => 4 MnIVO2 + 8 H+
- Rhea 52240: 2 Mn(2+) + O2 + 2 H2O = 2 MnO2 + 4 H(+)
- SABIO-RK 15775: 4 H2O + 2 O2 + 4 Mn2+ = 8 H+ + 4 Manganese dioxide
- ModelSEED rxn46745: 4 H2O + 2 O2 + 4 Mn2+ = 8 H+ + 4 Manganese(IV) oxide
